KIF3B: innate immunity interactions
Curated in InnateDB. Organism: Homo sapiens.

APP physically associates with KIF3B (physical association). protein array, PMID 21832049